Organism: Homo sapiens

Regulation collected from pathway and interaction resources:
1. ATM (Serine-protein kinase ATM) acts on [this gene product] [SPIKE; PMID 17525332]
2. MAPK1 (Mitogen-activated protein kinase 1) acts on [this gene product] [SIGNOR, iPTMnet; PMID 22028470]
3. TRIM58 (E3 ubiquitin-protein ligase TRIM58) inhibits [this gene product] [SIGNOR; PMID 25241935]
4. E2F4 (Transcription factor E2F4) regulates transcription of [this gene product] [HTRIdb; PMID 17531812]
5. Transcription factors without a cited paper, each regulates transcription of [this gene product]: E2F1 [PAZAR, RegNetwork, TRED, DoRothEA confidence A]
6. Phosphorylation at Ser87 by MAPK1 [SIGNOR; PMID 22028470]
7. Binding partners, no direction known: DCTN1 [HPRD, SPIKE, Wang; PMID 8522607, 16189514]; DYNC1H1 [HINT, Wang; PMID 24986880, 29420470, 33961781, 35271311, 36071160, 38547289]; DYNLL1 [HINT, IntAct, LMPID, SPIKE, Wang; PMID 17353931, 24986880, 33961781, 35271311, 17551010, 17145710]; DYNLRB1 [HINT, IntAct; PMID 24986880, 29420470, 35271311, 36071160, 25416956]; DYNLT1 [HINT, HuRI; PMID 24986880, 33961781, 35271311]; DYNLT3 [HINT, HPRD, HuRI, IntAct, SPIKE; PMID 33961781, 35271311, 16189514, 31515488]; PAFAH1B1 [HINT, Wang; PMID 35271311, 38547289]

Intercellular roles and location: intracellular

Target: DYNC1I2
Identifier: Q13409
Protein name: Cytoplasmic dynein 1 intermediate chain 2